Reaction: AminoDHQ (MNXM5552) + phosphate (MNXM9) = 4-amino-3,4-dideoxy-D-arabino-heptulosonate 7-phosphate (MNXM738054)
Mass and charge balanced.
Compounds:
- AminoDHQ (MNXM5552; chebi:29513), C7H11NO5, charge 0, SMILES N[C@@H]1C[C@](O)(C(=O)O)CC(=O)[C@H]1O
- phosphate (MNXM9; chebi:43474), HO4P, charge -2, SMILES [H]OP(=O)([O-])[O-]
- 4-amino-3,4-dideoxy-D-arabino-heptulosonate 7-phosphate (MNXM738054; chebi:194199), C7H12NO9P, charge -2, SMILES [NH3+][C@H](CC(=O)C(=O)[O-])[C@H](O)[C@H](O)COP(=O)([O-])[O-]

The same reaction in each source database:
- KEGG: AminoDAHP <=> AminoDHQ + Orthophosphate
- MetaCyc: 4-amino-3,4-dideoxy-D-arabino-heptulosonate 7-phosphate => 5-deoxy-5-amino-3-dehydroquinate + phosphate
- ModelSEED: AminoDAHP = Phosphate + AminoDHQ

Names: R06592
EC numbers: 4.2.1.M26
Source identifiers: KEGG R06592, MetaCyc RXN-9585, ModelSEED rxn04445
MetaNetX MNXR110378
